Organism: Capra hircus
Source: miRTarBase
Content: experimentally tested microRNA to target interactions; genes are those of the organism named

Repressed targets with strong evidence (1):
- IRS1 (insulin receptor substrate 1): Luciferase reporter assay, Western blotting, qRT-PCR (site CUCCUCAGUAGAUGGUACGAUG); PMID 35008541

microRNA: chi-miR-487b-3p
